MNXR172080: exo-alpha-sialidase

Reaction: N-Glycoloyl-neuraminyl-alpha-(2,3)-lactose (MNXM1099621) + H2O (WATER) = N-glycoloylneuraminate (MNXM1106131) + beta-lactose (MNXM734837)
Not balanced or not checked.
Compounds:
- N-Glycoloyl-neuraminyl-alpha-(2,3)-lactose (MNXM1099621; sabiorkM:29940)
- H2O (WATER; mnx:WATER), H2O, charge 0, SMILES [H]O[H]
- N-glycoloylneuraminate (MNXM1106131; chebi:29025), C11H18NO10, charge -1, SMILES O=C(CO)N[C@H]1[C@H]([C@H](O)[C@H](O)CO)OC(O)(C(=O)[O-])C[C@@H]1O
- beta-lactose (MNXM734837; chebi:36218), C12H22O11, charge 0, SMILES OC[C@H]1O[C@@H](O[C@H]2[C@H](O)[C@@H](O)[C@H](O)O[C@@H]2CO)[C@H](O)[C@@H](O)[C@H]1O
EC numbers: 3.2.1.18 (exo-alpha-sialidase)

The same reaction in each source database:
- SABIO-RK 14180: H2O + N-Glycoloyl-neuraminyl-alpha-(2,3)-lactose = Lactose + N-Glycoloyl-neuraminate
